PCDHGB1 (Homo sapiens): relations recorded in Comparative Toxicogenomics Database
Pathway Commons computed the links between genes from records about chemicals. Many just mean that two genes share a chemical or a treatment in the cited papers.

PCDHGB1 is affected by CGP 52608 [PMID 28238834]; N(alpha)-methyl-L-tryptophan [PMID 31054353]; aflatoxin B1 [PMID 27153756]; benzo[a]pyrene [PMID 27901495]; malathion [PMID 37047231]; propanal [PMID 26079696]; valproic acid [PMID 29154799].
PCDHGB1 is in a complex with RORA.